FabT regulon
Oenococcus oeni PSU-1, RegPrecise 3

Biological process: Fatty acid biosynthesis
Effector: Long-chain acyl-ACP
Regulator family: MarR
Regulator locus tag: OEOE_1594
Regulog: FabT - Lactobacillaceae
Regulator type: Transcription factor
Regulation mode: repressor
Size: 13 genes in 1 operons
Method: comparative genomics reconstruction; positions are relative to the first gene's start codon

Regulated operons:
Operon fabA-fabT-fabH-acpP-fabK-fabD-fabG-fabF-accB-fabZ-accC-accD-accA
  Site: ATTTTGATCCTTAAATC at -294 (score 5.5)
  fabA (OEOE_1595): (3R)-hydroxymyristoyl-[acyl carrier protein] dehydratase (EC 4.2.1.-)
  fabT (OEOE_1594): Fatty acid biosynthesis transcriptional regulator FabT, MarR family
  fabH (OEOE_1593): 3-oxoacyl-[acyl-carrier-protein] synthase, KASIII (EC 2.3.1.41)
  acpP (OEOE_1592): Acyl carrier protein
  fabK (OEOE_1591): Enoyl-[acyl-carrier-protein] reductase [FMN] (EC 1.3.1.9)
  fabD (OEOE_1590): Malonyl CoA-acyl carrier protein transacylase (EC 2.3.1.39)
  fabG (OEOE_1589): 3-oxoacyl-[acyl-carrier protein] reductase (EC 1.1.1.100)
  fabF (OEOE_1588): 3-oxoacyl-(acyl-carrier-protein) synthase
  accB (OEOE_1587): Biotin carboxyl carrier protein of acetyl-CoA carboxylase (EC 6.4.1.2)
  fabZ (OEOE_1586): (3R)-hydroxymyristoyl-[acyl carrier protein] dehydratase (EC 4.2.1.-)
  accC (OEOE_1585): Biotin carboxylase of acetyl-CoA carboxylase (EC 6.3.4.14)
  accD (OEOE_1584): Acetyl-coenzyme A carboxyl transferase beta chain (EC 6.4.1.2)
  accA (OEOE_1583): Acetyl-coenzyme A carboxyl transferase alpha chain (EC 6.4.1.2)
